Pathway: N(7)-methylguanine-tRNA biosynthesis
Organism: Streptococcus pyogenes serotype M28 (strain MGAS6180)

Class: tRNA modification

Member: tRNA (guanine-N(7)-)-methyltransferase, gene trmB (M28_Spy1457), UniProt Q48RU3, EC 2.1.1.33
  guanosine(46) in tRNA + S-adenosyl-L-methionine = N(7)-methylguanosine(46) in tRNA + S-adenosyl-L-homocysteine [RHEA:42708]
  Function: Catalyzes the formation of N(7)-methylguanine at position 46 (m7G46) in tRNA.
  Evidence for the pathway: by sequence model
